Equation: L-tryptophan + 2 reduced [NADPH--hemoprotein reductase] + 2 O2 = (E)-(indol-3-yl)acetaldehyde oxime + 2 oxidized [NADPH--hemoprotein reductase] + CO2 + 3 H2O + 2 H(+)
Participants:
- L-tryptophan [L-tryptophan zwitterion]: CHEBI:57912; formula C11H12N2O2, charge 0; SMILES [NH3+][C@@H](Cc1c[nH]c2ccccc12)C(=O)[O-]
- 2 x reduced [NADPH--hemoprotein reductase]: GENERIC:11964; reactive part FMNH2 (CHEBI:57618)
- 2 x O2 [dioxygen]: CHEBI:15379; formula O2, charge 0; SMILES O=O
- (E)-(indol-3-yl)acetaldehyde oxime [(E)-indol-3-ylacetaldehyde oxime]: CHEBI:17545; formula C10H10N2O, charge 0; SMILES O/N=C/Cc1c[nH]c2ccccc12
- CO2 [carbon dioxide]: CHEBI:16526; formula CO2, charge 0; SMILES O=C=O
- 2 x oxidized [NADPH--hemoprotein reductase]: GENERIC:11965; reactive part FMN (CHEBI:58210)
- 2 x H(+) [hydron]: CHEBI:15378; formula H, charge 1; SMILES [H+]
- 3 x H2O [water]: CHEBI:15377; formula H2O, charge 0; SMILES O
Reaction SMILES (left to right): [NH3+][C@@H](CC1=CNC2=C1C=CC=C2)C(=O)[O-].CC1=C(C)C=C2C(=C1)NC1=C(NC(=O)NC1=O)N2C[C@H](O)[C@H](O)[C@H](O)COP(=O)([O-])[O-].CC1=C(C)C=C2C(=C1)NC1=C(NC(=O)NC1=O)N2C[C@H](O)[C@H](O)[C@H](O)COP(=O)([O-])[O-].O=O.O=O>>O/N=C/CC1=CNC2=C1/C=C\C=C/2.CC1=C(C)C=C2C(=C1)/N=C1/C(=O)[N-]C(=O)N=C1N2C[C@H](O)[C@H](O)[C@H](O)COP(=O)([O-])[O-].CC1=C(C)C=C2C(=C1)/N=C1/C(=O)[N-]C(=O)N=C1N2C[C@H](O)[C@H](O)[C@H](O)COP(=O)([O-])[O-].O=C=O.[H]O[H].[H]O[H].[H]O[H].[H+].[H+]
Status: approved, chemically balanced.

Enzymes curated in Swiss-Prot (3 proteins, 2 organisms):
- Arabidopsis thaliana (Mouse-ear cress): CYP79B2 (O81346; experimental; PMID:10681464); CYP79B3 (Q501D8; experimental; PMID:10681464)
- Prunus mume (Japanese apricot) (Armeniaca mume): CYP79A68 (A0A068Q605; experimental; PMID:25015725)

Literature: PMID:12464264, PMID:10922360

Enzyme classification: EC 1.14.14.156, tryptophan N-monooxygenase
Gene Ontology function: GO:0090489 tryptophan N-monooxygenase activity
Cross-references: MetaCyc RXN-1402; KEGG R08160
Comment: Multi-step reaction: RHEA:25005 + RHEA:25009 + RHEA:25013
Rhea entry RHEA:33279.
